Nucleotide salvage pathway in Homo sapiens
Subsystem of Recon3D, a genome-scale metabolic model of Homo sapiens. It holds 3 reactions and 2 genes.

1. Guanine phosphoribosyltransferase (GUAPRT), EC 2.4.2.8, 2.4.2.7, 2.4.2.22
   Guanine + 5-Phospho-alpha-D-ribose 1-diphosphate => GMP + Diphosphate  (cytosol)
   Genes: HPRT1

2. Hypoxanthine phosphoribosyltransferase (Hypoxanthine) (HXPRT), EC 2.4.2.8
   Hypoxanthine + 5-Phospho-alpha-D-ribose 1-diphosphate => IMP + Diphosphate  (cytosol)
   Genes: HPRT1

3. Adenine phosphoribosyltransferase (ADPT), EC 2.4.2.8, 2.4.2.7
   Adenine + 5-Phospho-alpha-D-ribose 1-diphosphate => AMP + Diphosphate  (cytosol)
   Genes: APRT